Gene regulatory network (GRN) inferred for members from the NFKB pathway
Dose and Time Dependencies in Stress Pathway Responses during Chemical Exposure: Novel Insights from Gene Regulatory Networks. Terezinha M. Souza, et al. Front Genet. 2017;8:142. PMC5649202, F2

Gene regulatory network (GRN) inferred for members from the NF-κB pathway. Red-colored edges: interactions predicted for carcinogenic group; Blue-colored edges: interactions predicted for drug-induced liver injury (DILI) group; Green-colored edges: interactions predicted for non-DILI/non-carcinogenic group. Cluster in the upper section indicate starting nodes, while clusters in the lower section are comprised of target genes specific to each chemical group.

Candidate Homo sapiens genes, from OCR of the figure and alias matching: PRKCI, CARD10, TRA, BLNK, ATM, CHUK, SYK
Candidate Mus musculus genes, from OCR of the figure and alias matching: Prkci, Card10, Blnk, cla, Atm, Chuk, Syk
